MetR regulon
Cupriavidus taiwanensis, RegPrecise 3

Biological process: Methionine biosynthesis
Effector: Homocysteine
Regulator family: LysR
Regulator locus tag: RALTA_B1419
Regulog: MetR - Ralstonia
Regulator type: Transcription factor
Size: 2 genes in 2 operons
Method: comparative genomics reconstruction; positions are relative to the first gene's start codon

Regulated operons:
Operon metR
  Site: TATGAATCAATTTCATA at -51 (score 5.9)
  metR (RALTA_B1419): Homocysteine-responsive transcriptional regulator of methionine metabolism, LysR family
Operon metE
  Site: TATGAAATTGATTCATA at -96 (score 5.9)
  metE (RALTA_B1420): 5-methyltetrahydropteroyltriglutamate--homocysteine methyltransferase (EC 2.1.1.14)
